Organism: Homo sapiens
Source: CORUM
Purification: coimmunoprecipitation
Reference: PMID 9360995

Subunits (3):
- CD63 (CD63 molecule): CD63 antigen
- ITGA3 (integrin subunit alpha 3): Integrin alpha-3
- ITGB1 (integrin subunit beta 1): Integrin beta-1

Complex: ITGA3-ITGB1-CD63 complex
Synonyms: integrin complex
Functions: cell adhesion; cell motility
